N-methylaminoethanol
Rattus norvegicus, Comparative Toxicogenomics Database, MeSH C017500

Interactions in context:
- N-methylaminoethanol binds to and results in decreased activity of HRH3 protein (PMID 17169555)
